Developmental pigmentation enabled by tfap2a and tfap2e Drer
GO-CAM causal activity model. Organism: Danio rerio.

Activities:
1. activity of tfap2e [genetic interaction: PMID 35580127]
   is causally upstream of or within developmental pigmentation [genetic interaction: PMID 35580127]
2. activity of tfap2a [genetic interaction: PMID 35580127]
   is causally upstream of or within developmental pigmentation [genetic interaction: PMID 35580127]
Other statements:
- developmental pigmentation
- molecular_function
- tfap2a

Gene products: tfap2a, tfap2e